MNXR143151: H2 mannosyltransferase, endoplasmic reticulum

Reaction: Dolichol phosphate, human liver homolog + 10 Dimannosyl-glucosaminyl-acylphosphatidylinositol (H3) = Dolichyl phosphate D-mannose, human liver homolog + 10 G00146
Not balanced or not checked.

The same reaction in each source database:
- BiGG H2MTer_L (H2 mannosyltransferase, endoplasmic reticulum): H+ + 0.1 Dolichol phosphate, human liver homolog + Dimannosyl-glucosaminyl-acylphosphatidylinositol (H3) = 0.1 Dolichyl phosphate D-mannose, human liver homolog + Mannosyl-glucosaminyl-acylphosphatidylinositiol (H2)
